Peptidoglycan recycling in Synechococcus sp. (strain ATCC 27144 / PCC 6301 / SAUG 1402/1) (Anacystis nidulans)

Class: Cell wall biogenesis

Member: Anhydro-N-acetylmuramic acid kinase, gene anmK (syc0456_d), UniProt Q5N4X3, EC 2.7.1.170
  1,6-anhydro-N-acetyl-beta-muramate + ATP + H2O = N-acetyl-D-muramate 6-phosphate + ADP + H(+) [RHEA:24952]
  Evidence for the pathway: by sequence model
